CBX3: innate immunity interactions
Curated in InnateDB. Organism: Homo sapiens.

- CBX3 interacts with ELAVL1 (physical association; CBX3 rna). anti bait coimmunoprecipitation, epithelial cell, cervical cancer cell line, PMID 19322201
- CBX3 interacts with HNF1A (physical association). coimmunoprecipitation, hepatocyte, hepatoma cell line, PMID 18160415; affinity chromatography technology, PMID 18160415
- EED interacts with CBX3 (physical association). anti bait coimmunoprecipitation, epithelial cell, prostate gland, PMID 24457600; affinity chromatography technology, PMID 24457600
- RNF2 interacts with CBX3 (physical association). affinity chromatography technology, PMID 22325352; anti bait coimmunoprecipitation, epithelial cell, prostate gland, PMID 24457600; affinity chromatography technology, PMID 24457600
- SUZ12 interacts with CBX3 (physical association). anti bait coimmunoprecipitation, epithelial cell, prostate gland, PMID 24457600; affinity chromatography technology, PMID 24457600